Left side:
- preandiloid C: CHEBI:232434; formula C25H30O5, charge 0; SMILES CC1=C2O[C@@]3(C)CC[C@H]4C(C)(C)C(=O)C=C[C@]4(C)[C@@H]3C[C@]2(C)C2=C(C(=O)OC2)C1=O
- L-ascorbate: CHEBI:38290; formula C6H7O6, charge -1; SMILES O=C1O[C@H]([C@@H](O)CO)C([O-])=C1O
- 2-oxoglutarate [2-oxoglutarate(2−)]: CHEBI:16810; formula C5H4O5, charge -2; SMILES O=C([O-])CCC(=O)C(=O)[O-]
- O2 [dioxygen]: CHEBI:15379; formula O2, charge 0; SMILES O=O
Right side:
- andiconine: CHEBI:232443; formula C25H30O5, charge 0; SMILES CC1(C)C(=O)C=C[C@@]2(C)C1CC[C@@]13C[C@@]4(C)C(=O)[C@@H]5C(=O)OC[C@]51[C@@](C)(C[C@H]32)C4=O
- L-dehydroascorbate: CHEBI:58539; formula C6H5O6, charge -1; SMILES O=C1O[C-]([C@@H](O)CO)C(=O)C1=O
- succinate [succinate(2−)]: CHEBI:30031; formula C4H4O4, charge -2; SMILES O=C([O-])CCC(=O)[O-]
- CO2 [carbon dioxide]: CHEBI:16526; formula CO2, charge 0; SMILES O=C=O
- H2O [water]: CHEBI:15377; formula H2O, charge 0; SMILES O
Reaction SMILES (left to right): [H][C@@]12C[C@]3(C)C4=C(C(=O)OC4)C(=O)C(C)=C3O[C@@]1(C)CC[C@@]1([H])C(C)(C)C(=O)C=C[C@]21C.[H][C@]1([C@@H](O)CO)OC(=O)C(O)=C1[O-].O=C([O-])CCC(=O)C(=O)[O-].O=O>>[H][C@@]12C[C@@]3(C)C(=O)[C@@]4(C)C[C@]1(CCC1C(C)(C)C(=O)C=C[C@@]12C)[C@@]31COC(=O)[C@H]1C4=O.O=C1O[C-]([C@@H](O)CO)C(=O)C1=O.O=C([O-])CCC(=O)[O-].O=C=O.[H]O[H]
Status: approved, chemically balanced.

Literature: PMID:25216349

These participants make up RHEA:82635: preandiloid C + L-ascorbate + 2-oxoglutarate + O2 = andiconine + L-dehydroascorbate + succinate + CO2 + H2O
Cross-references: MetaCyc RXN-16086
